E-cadherin regulated signaling pathways involved in gastric cancer
E-Cadherin and Gastric Cancer: Cause, Consequence, and Applications. Xin Liu, et al. Biomed Res Int. 2014;2014:637308. PMC4145387, F2

E-cadherin regulated signaling pathways involved in gastric cancer, including Wnt/β-catenin pathway, Rho GTPases, NF-κB pathway, EGFR, and Rac-MAPK signaling. Activation of these pathways leads to increase in cell proliferation, decrease in cell apoptosis, cell migration, and inflammation associated gastric cancer development.

Automatic matches of the figure's words to Homo sapiens gene names (unchecked): CD44, CTNNB1, LEF1, MMP7, CDH1, RHOA, RAC1, RHO, CDC42, EGFR, TNF
